Reaction: Complement component C4 + MASP-2A <-> MASP-2A-C4 complex (SABIO-RK)

Rattus norvegicus: enzyme, C4 (P08649), Masp2 (Q9JJS8). Source: Two mechanisms for mannose-binding protein modulation of the activity of its associated serine proteases (PMID 15060079).
  - MASP-2A + Complement component C4 => MASP-2A-C4 complex; tissue liver; Kd(MASP-2A-C4 complex) 6.8e-06 ± 2e-06 M